Fluocinolone Acetonide
Mus musculus, Comparative Toxicogenomics Database, MeSH D005446

Interactions in context:
- Fluocinolone Acetonide inhibits the reaction [Tetradecanoylphorbol Acetate results in increased expression of IL1A mRNA] (PMID 8435107)
- Fluocinolone Acetonide inhibits the reaction [Tetradecanoylphorbol Acetate results in increased activity of XDH protein] (PMID 3677084)
